Ketoglutaric Acids
Danio rerio, Comparative Toxicogenomics Database, MeSH D007656

Effects on cell and tissue processes:
- [[chromic chloride results in increased abundance of Chromium] which affects lipid metabolic process] which results in increased abundance of Ketoglutaric Acids, in Embryo, Nonmammalian (PMID 36727205)
- [[Potassium Dichromate results in increased abundance of Chromium] which affects lipid metabolic process] which results in increased abundance of Ketoglutaric Acids, in Embryo, Nonmammalian (PMID 36727205)
- Ketoglutaric Acids affects response to cyanide, in Embryo, Nonmammalian (PMID 29879736)
